adenosine deoxyribonucleotides de novo biosynthesis I

Source: MetaCyc pathway diagram

Identifier: PWY-7227

Processes:
1. ADP + a reduced thioredoxin => an oxidized thioredoxin + dADP + H2O
   catalysed by: ribonucleoside-diphosphate reductase (ribonucleoside-diphosphate reductase, small subunit R2, ribonucleoside-diphosphate reductase, small subunit R4, ribonucleoside-diphosphate reductase, large subunit R1); RDPR-I (NrdB, NrdA); ribonucleoside-diphosphate reductase (AT3G23580, AT2G21790)
2. ATP + dADP => dATP + ADP
   catalysed by: AT4G09320; nucleoside diphosphate kinase; nucleoside diphosphate kinase (NDK A, NDK B); Ndk
